Dlg1-Gucy1a2 complex
Organism: Rattus norvegicus
Source: CORUM 5.0

Subunits:
Dlg1
Gucy1a2